Organism: Pelobacter propionicus (strain DSM 2379 / NBRC 103807 / OttBd1)

Sub-pathway: GMP from XMP (L-Gln route)
Step 1 of 1: GMP synthase [glutamine-hydrolyzing], gene guaA (Ppro_2010), UniProt A1AQJ8, EC 6.3.5.2
  XMP + L-glutamine + ATP + H2O = GMP + L-glutamate + AMP + diphosphate + 2 H(+) [RHEA:11680]
  Evidence for the pathway: by sequence model

Pathway: GMP biosynthesis (purine metabolism) in Pelobacter propionicus (strain DSM 2379 / NBRC 103807 / OttBd1).
